# diphosphate:glycerol 1-phosphotransferase
KEGG reaction R01044

[Equation]
Diphosphate + Glycerol <=> Orthophosphate + sn-Glycerol 1-phosphate

[Compounds]
* Orthophosphate (C00009, H3PO4)
* Diphosphate (C00013, H4P2O7)
* Glycerol (C00116, C3H8O3)
* sn-Glycerol 1-phosphate (C00623, C3H9O6P)

[Substrate-product pairs]
* Glycerol / sn-Glycerol 1-phosphate (RC00017)

[Enzymes]
* diphosphate---glycerol phosphotransferase (EC 2.7.1.79)

[Cross-references]
* RHEA: 13692

[References]
* Stetten MR and Rounbehler D. Enzymatic synthesis of glycerol 1-phosphate (D-alpha-glycerophosphate). Inorganic pyrophosphate-glycerol phosphotransferase and inorganic pyrophosphate-glucose phosphotransferase compared. J Biol Chem 243:1823-32 (1968) PMID:4296470
